# beta-glucan degradation locus of Bacillus subtilis (PUL0002)

Experimentally studied polysaccharide utilization locus (dbCAN-PUL).
Substrate: beta-glucan
Direction: degradation
Organism: Bacillus subtilis
Genome: D83026.1, 10377-12234
Loci: licTS
Evidence: enzyme activity assay, Northern Blot
PMID: 8606172
CAZyme families: GH16_21
Paper: LicT, a Bacillus subtilis transcriptional antiterminator protein of the BglG family. 8606172, J Bacteriol. 1996 Apr;178(7):1971-9. doi: 10.1128/jb.178.7.1971-1979.1996.

Gene licS of Bacillus subtilis encodes an excreted Beta-1,3-1,4-endoglucanase necessary for lichenan utilization. Upstream of licS we found a gene (termed licT) together with its promoter which encodes a transcriptional antiterminator of the BglG family. Genes licT and licS are separated by a palindromic sequence (lic-t) reminiscent of transcriptional terminators recognized by the antiterminator proteins of the BglG family. The LicT protein can prevent termination at terminator lic-t and also at terminator t2 of the Escherichia coli bgl operon and BglG prevents termination at lic-t. The role of LicT in licS regulation by preventing termination at its terminator lic-t appears to be limited since expression of licS is inducible only two- to threefold. This limited regulation is mainly due to a high basal level of licS expression which can in part be attributed to the presence of a second promoter preceding licS and located downstream of lic-t. However, disruption of gene licT leads not only to loss of inducibility of licS but also to loss of growth on lichenan or on its degradation products, indicating its stringent role in beta-glucan utilization.

Genes in order:

licT, 1-834 (+): LicT antiterminator
licS, 1130-1858 (+): CAZyme, GH16_21